FK 706
Homo sapiens, Comparative Toxicogenomics Database, MeSH C109799

Interactions in context:
- FK 706 inhibits the reaction [IL1B protein results in increased expression of CCL2 mRNA] (PMID 12676771)
- FK 706 inhibits the reaction [IL1B protein results in increased expression of CCL2 protein] (PMID 12676771)
- FK 706 inhibits the reaction [TNF protein results in increased expression of CCL2 mRNA] (PMID 12676771)
- FK 706 inhibits the reaction [TNF protein results in increased expression of CCL2 protein] (PMID 12676771)
- FK 706 inhibits the reaction [IL1B protein results in increased expression of CSF1 protein] (PMID 12676771)
- FK 706 inhibits the reaction [TNF protein results in increased expression of CSF1 protein] (PMID 12676771)
- FK 706 inhibits the reaction [IL1B protein results in increased expression of CSF2 protein] (PMID 12676771)
- FK 706 inhibits the reaction [TNF protein results in increased expression of CSF2 protein] (PMID 12676771)
- FK 706 inhibits the reaction [IL1B protein results in increased expression of CSF3 protein] (PMID 12676771)
- FK 706 inhibits the reaction [TNF protein results in increased expression of CSF3 protein] (PMID 12676771)
- FK 706 inhibits the reaction [IL1B protein results in increased expression of CXCL8 mRNA] (PMID 12676771)
- FK 706 inhibits the reaction [IL1B protein results in increased expression of CXCL8 protein] (PMID 12676771)
- FK 706 inhibits the reaction [TNF protein results in increased expression of CXCL8 mRNA] (PMID 12676771)
- FK 706 inhibits the reaction [TNF protein results in increased expression of CXCL8 protein] (PMID 12676771)
